GSK484
Mus musculus, Comparative Toxicogenomics Database, MeSH C000730139

Interactions in context:
- GSK484 inhibits the reaction [Irinotecan results in decreased expression of CLDN1 protein] (PMID 38341106)
- GSK484 inhibits the reaction [Irinotecan results in increased expression of ELANE mRNA] (PMID 38341106)
- GSK484 inhibits the reaction [Irinotecan results in increased activity of MPO protein] (PMID 38341106)
- GSK484 inhibits the reaction [Irinotecan results in increased expression of MPO mRNA] (PMID 38341106)
- GSK484 inhibits the reaction [Irinotecan results in increased expression of NOS2 mRNA] (PMID 38341106)
- GSK484 inhibits the reaction [Irinotecan results in decreased expression of OCLN protein] (PMID 38341106)
- GSK484 inhibits the reaction [Irinotecan results in decreased expression of TJP1 protein] (PMID 38341106)
- GSK484 inhibits the reaction [Irinotecan results in increased expression of TNF mRNA] (PMID 38341106)

Effects on cell and tissue processes:
- GSK484 inhibits the reaction [Irinotecan results in increased blood coagulation], in Cardiovascular System (PMID 38341106)
